Alprazolam
organism not stated, Comparative Toxicogenomics Database, MeSH D000525

Alprazolam results in decreased activity of protein:
- CRH (PMID 7883836)

Interactions in context:
- CYP3A4 affects the metabolism of Alprazolam (PMID 11304902)
